Text mining of the figure suggests these Homo sapiens genes: ADHFE1, MTCO2P12, TH, GRB2, CFLAR, ATP8A2, WDTC1, GJB2, CTSL, NLN, TBX5, FBXW11, GNB1, PAFAH1B1, YWHAE, SF3B1, TET2, ASXL1, CARD16, DECR1, CHP1, RHOV

Caption: Metabolic pathway of prenylated flavonoids in plants. The small green box shows the prenylation sites related to MVA and MEP pathways. Abbreviations are as follows: MVA pathway: acetyl-CoA, acetoacetyl-CoA, thiolase; acetyl-CoA, HMG-CoA synthase (HMGS), 3-Hydroxy-3-methyl-glutaryl-CoA (HMG-CoA), HMG-CoA reductase (HMGR), mevalonic acid (MVA), mevalonic acid 5-kinase (MK); mevalonic acid phosphate (MVP), mevalonic acid phosphate 5-kinase (MPK); mevalonic acid 5-diphosphate (MVPP), mevalonic acid diphosphate decarboxylase (MVD); isopentenyl diphosphate (IPP), isopentenyl diphosphate isomerase (IDI), dimethylallyl diphosphate (DMAPP). MEP pathway: Isopentenyl diphosphate (IPP), Dimethylallyl diphosphate (DMAPP), Isopentenyl diphosphate isomerase (IDI), (E)-4-Hydroxy-3-methylbut-2-enyl diphosphate (HMBPP), (E)-4-Hydroxy-3-methylbut-2-enyl diphosphate reductase (HDR), 2C-methyl-D-erythritol 2,4-cyclodiphosphate (MEcPP), (E)-4-Hydroxy-3-methylbut-2-enyl diphosphate synthase (HDS), 4-(Cytidine 5′-diphospho)-2C-methyl-D-erythritol 2-phosphate (CDP-MEP), MEP-2,4-cyclodiphosphate synthase (MDS), 4-(Cytidine 5′-diphospho)-2C-methyl-D-erythritol (CDP-ME), Cytidyl MEP kinase (CMK), 2C-Methyl-D-erythritol 4-phosphate (MEP), MEP cytidyl transferase (MCT), 1-Deoxy-D-xylulose 5-phosphate (DXP), 1-Deoxy-D-xylulose 5-phosphate reductoisomerase (DXR), 1-Deoxy-D-xylulose 5-phosphate synthase (DXS), glyceraldehyde 3-phosphate + piruvate
Paper: Prenylated Flavonoids of the Moraceae Family: A Comprehensive Review of Their Biological Activities. Jaime Morante-Carriel, et al. Plants (Basel). 2024 May;13(9). PMC11085352, F1
Pathway figure: Metabolic pathway of prenylated flavonoids in plants
